Organisms with evidence: Trichormus variabilis, Clostridium pasteurianum
Source: MetaCyc

Reaction steps:
1. 8 reduced ferredoxin [iron-sulfur] cluster + N2 + 16 ATP + 16 H2O => 8 oxidized ferredoxin [iron-sulfur] cluster + H2 + 2 ammonium + 16 ADP + 16 phosphate + 6 H+ (EC 1.18.6.1)
   enzyme: nitrogenase [Trichormus variabilis], encoded by nifD (P33177) + nifK (Q44486) + nifH (P33178); cofactors: Fe-Mo cofactor, an [8Fe-7S] cluster, Mg2+
   enzyme: nitrogenase [Clostridium pasteurianum], encoded by nifK (P11347) + nifD (P00467) + nifH1 (P00456); cofactors: an [8Fe-7S] cluster, a [4Fe-4S] iron-sulfur cluster, Fe-Mo cofactor, Mg2+; inhibited by ADP (competitive), H2 (competitive), azide (noncompetitive), acetylene (noncompetitive), isocyanomethane (competitive), nitric oxide, carbon monoxide, nitrous oxide (competitive), hydrogen cyanide (competitive), nitrite

Genes (4): nifD, nifK, nifH, nifH1

Pathway name: nitrogen fixation I (ferredoxin)

Identifier: N2FIX-PWY
Synonyms: hydrogen production VII
Pathway class: Nitrogen fixation
Expected taxonomic range: Archaea; Bacteria
